Reaction: CMP (MNXM1103302) + 2 H(+) (MNXM1) + Cardiolipin (MNXM731147) = Phosphatidylglycerol (MNXM1107655) + CDP-1,2-diacylglycerol (MNXM732255)
Mass and charge balanced.
Compounds:
- CMP (MNXM1103302; chebi:60377), C9H12N3O8P, charge -2, SMILES NC1=NC(=O)N([C@@H]2O[C@H](COP(=O)([O-])[O-])[C@@H](O)[C@H]2O)C=C1
- H(+) (MNXM1; mnx:PROTON), H, charge 1, SMILES [H+]
- Cardiolipin (MNXM731147; sabiorkM:8316), C13H18O17P2*4, charge 0, SMILES [*]C(=O)OC[C@H](COP(=O)(O)OCC(O)COP(=O)(O)OC[C@@H](COC([*])=O)OC([*])=O)OC([*])=O
- Phosphatidylglycerol (MNXM1107655; sabiorkM:5051), C8H13O10P*2, charge 0, SMILES [*]C(=O)OCC(COP(=O)(O)OCC(O)CO)OC([*])=O
- CDP-1,2-diacylglycerol (MNXM732255; sabiorkM:1322), C14H19N3O15P2*2, charge 0, SMILES [*]C(=O)OCC(COP(=O)(O)OP(=O)(O)OCC1OC(N2C=CC(N)=NC2=O)C(O)C1O)OC([*])=O

The same reaction in each source database:
- SABIO-RK: CDP-1,2-diacylglycerol + Phosphatidylglycerol = CMP + Cardiolipin

Names: cardiolipin synthase (CMP-forming)
EC numbers: 2.7.8; 2.7.8.41 (cardiolipin synthase (CMP-forming))
Source identifiers: SABIO-RK 2058
MetaNetX MNXR151665
